Curated chemical-gene interactions, Comparative Toxicogenomics Database
Organism: Rattus norvegicus

The compound results in increased activity of protein:
- Hrh3 (PMID 21276809)

The compound results in increased expression of protein:
- Ntf3 (PMID 21276809)

Interactions in context:
- the compound inhibits the reaction [Isoproterenol results in decreased expression of and results in decreased activity of CAT protein] (PMID 25496245)
- the compound inhibits the reaction [Isoproterenol results in increased expression of and results in increased secretion of [CKM protein binds to CKB protein]] (PMID 25496245)
- the compound inhibits the reaction [Isoproterenol results in increased expression of and results in increased secretion of GOT1 protein] (PMID 25496245)
- the compound inhibits the reaction [Isoproterenol results in increased expression of and results in increased secretion of GPT protein] (PMID 25496245)
- ciproxifan inhibits the reaction [[the compound results in increased activity of HRH3 protein] inhibits the reaction [Colforsin results in increased abundance of Cyclic AMP]] (PMID 21276809)
- the compound binds to and results in increased activity of HRH3 protein (PMID 12706455)
- [the compound results in increased activity of HRH3 protein] inhibits the reaction [Colforsin results in increased abundance of Cyclic AMP] (PMID 21276809)
- Pertussis Toxin inhibits the reaction [[the compound results in increased activity of HRH3 protein] inhibits the reaction [Colforsin results in increased abundance of Cyclic AMP]] (PMID 21276809)
- thioperamide inhibits the reaction [[the compound results in increased activity of HRH3 protein] inhibits the reaction [Colforsin results in increased abundance of Cyclic AMP]] (PMID 21276809)
- 2-(2-amino-3-methoxyphenyl)-4H-1-benzopyran-4-one inhibits the reaction [the compound results in increased expression of NTF3 protein] (PMID 21276809)
- [methylhistaprodifen co-treated with Dimaprit co-treated with the compound] results in increased expression of NTF3 protein (PMID 21276809)
- Pertussis Toxin inhibits the reaction [the compound results in increased expression of NTF3 protein] (PMID 21276809)
- Staurosporine inhibits the reaction [the compound results in increased expression of NTF3 protein] (PMID 21276809)
- Tetradecanoylphorbol Acetate inhibits the reaction [the compound results in increased expression of NTF3 protein] (PMID 21276809)
- the compound inhibits the reaction [Isoproterenol results in decreased expression of and results in decreased activity of SOD1 protein] (PMID 25496245)

Effects on cell and tissue processes:
- the compound inhibits the reaction [Isoproterenol results in decreased catalase activity], in Plasma (PMID 25496245)
- the compound inhibits the reaction [Isoproterenol results in increased creatine kinase activity], in Plasma (PMID 25496245)
- the compound inhibits the reaction [Isoproterenol results in decreased negative regulation of blood pressure], in Heart (PMID 25496245)
- the compound inhibits the reaction [Isoproterenol results in increased positive regulation of cardiac muscle contraction], in Heart (PMID 25496245)
- [clobenpropit binds to and results in decreased activity of HRH3 protein] inhibits the reaction [[the compound binds to and results in increased activity of HRH3 protein] which results in decreased regulation of blood pressure], in Blood Vessels (PMID 9050021)
- [the compound binds to and results in increased activity of HRH3 protein] which results in decreased regulation of blood pressure, in Blood Vessels (PMID 9050021)
- [thioperamide binds to and results in decreased activity of HRH3 protein] inhibits the reaction [[the compound binds to and results in increased activity of HRH3 protein] which results in decreased regulation of blood pressure], in Blood Vessels (PMID 9050021)
- the compound inhibits the reaction [Isoproterenol results in decreased superoxide dismutase activity], in Plasma (PMID 25496245)

Compound: imetit (MeSH C077430)
